Pathway figure: Neuroplasticity and cellular resilience in mood disorders; the multiple influences on neuroplasticity and cellular resilience in mood disorders
Paper: The pharmacological management of depression. David J. Kupfer. Dialogues Clin Neurosci. 2005 Sep;7(3):191-205. PMC3181740, Figure 1

Caption: Neuroplasticity and cellular resilience in mood disorders; the multiple influences on neuroplasticity and cellular resilience in mood disorders. Genetic/neurodevelopmental factors, repeated affective episodes, and illness progression might all contribute to the impairments of cellular resilience, volumetric reductions, and cell death/atrophy observed in mood disorders. Stress and depression likely contribute to impairments of cellular resilience by a variety of mechanisms, including reductions in the levels of brain-derived neurotrophic factor (BDNF), facilitating glutamatergic transmission via N-methyl-D-aspartate (NMDA) and nonNMDA receptors, and reducing the cells energy capacity. Neurotrophic factors, such as BDNF, enhance cell survival by activating two distinct signaling pathways: the phosphatidylinositol (Pl)3-kinase pathway, and the extracellular signal-regulated kinase (ERK)-mitogen activated protein (MAP)-kinase pathway. One of the major mechanisms by which BDNF promotes cell survival is by increasing the expression of the major cytoprotective protein, Bcl-2. Bcl-2 attenuates cell death via a variety of mechanisms, including impairing the release of calcium and cytochrome c, sequestering proforms of deathinducing capase enzymes, and enhancing mitochondrial calcium uptake. The chronic administration of a variety of antidepressants increases the expression of BDNF, and its tyrosine kinase receptor (trkB). Lithium and valproic acid (VPA) robustly upregulate the cytoprotective protein Bcl-2. Lithium and VPA also inhibit glucogen synthase kinase (GSK-3b), biochemical effects shown to have neuroprotective effects. VPA also activates the ERK-MAP-kinase pathway, effects that may play a major role in neurotrophic effects and neurite outgrowth. NGF, nerve growth factor; Bcl-2 and Bcl-x, antiapoptotic members of the Bcl-2 family; BAD and Bax, proapoptotic members of the Bcl-2 family; Ras, GTP, Raf, MEK, ERK, components of the ERK-MAP-kinase pathway; CREB, cyclic adenosine monophosphate (cAMP) responsive element binding protein; Rsk-2, ribosomal S-6 kinase; ROS, reactive oxygen species; GR, glucocorticoid receptor; 5-HT, 5-hydroxytryptamine; NE, norepinephrine; P, phosphorylation. Reproduced with permission from reference 9: Manji HK, Drevets WC, Charney DS. The cellular neurobiology of depression. Nat Med. 2001 ;7:541 -547. Copyright © 2001 Nature Publishing Group. .
